Caption: The mechanisms of JDNW inhibit HMGB1 overexpression and translocation, thus the oxidative stress and apoptosis are mediated by the HMGB1/TLR-4/NF-κB pathway in ACLF.
Paper: Jieduan–Niwan Formula Ameliorates Oxidative Stress and Apoptosis in Acute-on-Chronic Liver Failure by Suppressing HMGB1/TLR-4/NF-κB Signaling Pathway: A Study In Vivo and In Vitro. Peng Fang, et al. Evid Based Complement Alternat Med. 2022;2022:1833921. PMC9307324, F10
Pathway figure: Jieduan–Niwan Formula Ameliorates Oxidative Stress and Apoptosis in Acute-on-Chronic Liver Failure by Suppressing HMGB1/TLR-4/NFKB Signaling Pathway: A Study In Vivo and In Vitro
